# Protein ABC1, mitochondrial (ABC1, YGL119W, UniProt P27697)

Organism: Saccharomyces cerevisiae S288C
EC: 2.7.-.-
Location: Mitochondrion (Probable)
General function: Involved in protein binding
Specific function: This protein has a dual function:it suppresses a cytochrome b mRNA translation defect and is essential for the electron transfer in the bc1 complex. It is possible that ABC1 is involved in the correct folding and/or assembly of cytochrome B and that this folding occurs during the translation process